Pathway: tetrahydrofolate interconversion
Organism: Escherichia coli O45:K1 (strain S88 / ExPEC)

Class: One-carbon metabolism

Member: Bifunctional protein FolD, gene folD (ECS88_0529), UniProt B7ME52, EC 1.5.1.5, 3.5.4.9
  (6R)-5,10-methylene-5,6,7,8-tetrahydrofolate + NADP(+) = (6R)-5,10-methenyltetrahydrofolate + NADPH [RHEA:22812]
  (6R)-5,10-methenyltetrahydrofolate + H2O = (6R)-10-formyltetrahydrofolate + H(+) [RHEA:23700]
  Evidence for the pathway: by sequence model
Member: Serine hydroxymethyltransferase, gene glyA (ECS88_2721), UniProt B7MIN5, EC 2.1.2.1
  (6R)-5,10-methylene-5,6,7,8-tetrahydrofolate + glycine + H2O = (6S)-5,6,7,8-tetrahydrofolate + L-serine [RHEA:15481]
  Cofactors: pyridoxal 5'-phosphate
  Location: Cytoplasm
  Function: Catalyzes the reversible interconversion of serine and glycine with tetrahydrofolate (THF) serving as the one-carbon carrier. This reaction serves as the major source of one-carbon groups required for the biosynthesis of purines, thymidylate, methionine, and other important biomolecules. Also exhibits THF-independent aldolase activity toward beta-hydroxyamino acids, producing glycine and aldehydes, via a retro-aldol mechanism.
  Evidence for the pathway: by sequence model
